RHEA:54104: protein N-terminal monomethyltransferase

Enzyme classification: EC 2.1.1.299, protein N-terminal monomethyltransferase
Equation: N-terminal L-seryl-L-prolyl-L-lysyl-[protein] + S-adenosyl-L-methionine = N-terminal N-methyl-L-seryl-L-prolyl-L-lysyl-[protein] + S-adenosyl-L-homocysteine + H(+)
Left side:
- N-terminal L-seryl-L-prolyl-L-lysyl-[protein]: GENERIC:13789; reactive part N-terminal L-seryl-L-prolyl-L-lysine residue (CHEBI:138061)
- S-adenosyl-L-methionine [S-adenosyl-L-methionine zwitterion]: CHEBI:59789; formula C15H23N6O5S, charge 1; SMILES C[S+](CC[C@H]([NH3+])C(=O)[O-])C[C@H]1O[C@@H](n2cnc3c(N)ncnc32)[C@H](O)[C@@H]1O
Right side:
- N-terminal N-methyl-L-seryl-L-prolyl-L-lysyl-[protein]: GENERIC:13790; reactive part N-terminal N-methyl-L-seryl-L-prolyl-L-lysine residue (CHEBI:138062)
- S-adenosyl-L-homocysteine [S-adenosyl-L-homocysteine zwitterion]: CHEBI:57856; formula C14H20N6O5S, charge 0; SMILES Nc1ncnc2c1ncn2[C@@H]1O[C@H](CSCC[C@H]([NH3+])C(=O)[O-])[C@@H](O)[C@H]1O
- H(+) [hydron]: CHEBI:15378; formula H, charge 1; SMILES [H+]
Reaction SMILES (left to right): *C(=O)[C@H](CCCC[NH3+])NC(=O)[C@@H]1CCCN1C(=O)[C@@H]([NH3+])CO.C[S+](CC[C@H]([NH3+])C(=O)[O-])C[C@H]1O[C@@H](N2C=NC3=C2N=CN=C3N)[C@H](O)[C@@H]1O>>*C(=O)[C@H](CCCC[NH3+])NC(=O)[C@@H]1CCCN1C(=O)[C@H](CO)[NH2+]C.NC1=NC=NC2=C1N=CN2[C@@H]1O[C@H](CSCC[C@H]([NH3+])C(=O)[O-])[C@@H](O)[C@H]1O.[H+]
Status: approved, chemically balanced.
Cross-references: MetaCyc RXN-12889; MetaCyc RXN-15120
Comment: RHEA:54104 part of RHEA:54724

Enzymes curated in Swiss-Prot (4 proteins, 4 organisms):
- Homo sapiens (Human): NTMT2, N-terminal Xaa-Pro-Lys N-methyltransferase 2 (Q5VVY1; physiological direction left-to-right; experimental; PMID:24090352, PMID:30417120)
- Danio rerio (Zebrafish) (Brachydanio rerio): ntmt2, N-terminal Xaa-Pro-Lys N-methyltransferase 2 (B8JM82; physiological direction left-to-right; by similarity)
- Mus musculus (Mouse): Ntmt2, N-terminal Xaa-Pro-Lys N-methyltransferase 2 (B2RXM4; physiological direction left-to-right; by similarity)
- Rattus norvegicus (Rat): Ntmt2, N-terminal Xaa-Pro-Lys N-methyltransferase 2 (D3ZVR1; physiological direction left-to-right; by similarity)

Literature: PMID:20668449, PMID:26543159, PMID:24090352
